ZNF205-AS1 (Homo sapiens): relations recorded in Comparative Toxicogenomics Database

ZNF205-AS1 is affected by benzo[a]pyrene [PMID 27901495]; butanal [PMID 26079696]; cisplatin [PMID 27392435].